Biosynthesis of bleomycin in Streptomyces verticillus

Organism: Streptomyces verticillus (NCBI taxon 29309)
Biosynthetic class: NRPS, Type I; PKS, Type I; saccharide, hybrid/tailoring
Locus: AF210249.1. Evidence linking the locus to the compound: Knock-out studies; Heterologous expression
Annotation: completeness complete, quality questionable.

Compounds
- bleomycin: C55H84N17O21S3+, 1414.5184 Da; SMILES CC1=C(N=C(N=C1N)C(CC(=O)N)NCC(C(=O)N)N)C(=O)NC(C(C2=CN=CN2)OC3C(C(C(C(O3)CO)O)O)OC4C(C(C(C(O4)CO)O)OC(=O)N)O)C(=O)NC(C)C(C(C)C(=O)NC(C(C)O)C(=O)NCCC5=NC(=CS5)C6=NC(=CS6)C(=O)NCCC[S+](C)C)O; bioactivity: cytotoxic; database ids pubchem:84068, npatlas:NPA020036

Assembly line
Module 3 on blmX (NRPS type1): condensation (LCL) - adenylation selecting asparagine [Sequence-based prediction]
Module 4 on blmX (NRPS type1): condensation (LCL) - adenylation selecting histidine [Sequence-based prediction]
Module 5 on blmIX (NRPS type1): condensation (LCL) - adenylation selecting alanine [Sequence-based prediction]
Module 6 on blmVII (NRPS type1): condensation (LCL) - adenylation selecting threonine [Structure-based inference]
Module 1 on blmVI (NRPS type1): condensation (LCL) - adenylation selecting serine [Sequence-based prediction]
Module 2 on blmVI, blmV (NRPS type1): condensation (LCL) - adenylation selecting asparagine [Sequence-based prediction]
Module 7 on blmIV (NRPS type1): condensation (LCL) - adenylation selecting beta-alanine [Sequence-based prediction]
Module 8 on blmIV (NRPS type1): condensation (Heterocyclization) - adenylation selecting cysteine [Sequence-based prediction]
Module 7 on blmVIII (PKS modular): ketosynthase - acyltransferase - ketoreductase (stereochemistry B) - methyltransferase - ACP

Genes, in cluster order
- AAG02342.1: SyrP-like protein. predicted role: biosynthetic, additional; domain order TauD
- AAG02343.1: peptide synthetase NRPS12. predicted role: biosynthetic; domain order AMP-binding - PCP
- AAG02344.1: hypothetical protein
- AAG02345.1: putative transporter. predicted role: transport
- AAG02346.1: thioesterase. predicted role: biosynthetic, additional; domain order Thioesterase
- AAG02347.1: clavaminic acid synthase-like protein. predicted role: biosynthetic, additional; domain order TauD
- AAG02348.1: putative transporter
- AAG02349.1: peptide synthetase NRPS11-10. predicted role: biosynthetic; domain order PCP - Condensation_LCL - AMP-binding - PCP - Condensation_LCL - AMP-binding - nMT - PCP
- AAG02350.1: PHNA-like protein
- blmorf30 (AAG02351.1): metal-dependent regulatory protein. role: regulation
- blmorf29 (AAG02352.1): putative transporter. role: transport
- blmorf28 (AAG02353.1): phosphatidylserine decarboxylase
- blmXI (AAG02354.1): peptide synthetase NRPS. predicted role: biosynthetic, additional; domain order Condensation_LCL - PP-binding
- blmX (AAG02355.1): peptide synthetase NRPS9-8. role: scaffold biosynthesis; domain order Condensation_LCL - AMP-binding - PCP - Condensation_DCL - AMP-binding - PCP
- blmIX (AAG02356.1): peptide synthetase NRPS7. role: scaffold biosynthesis; domain order Condensation_LCL - AMP-binding - PCP
- blmVIII (AAG02357.1): polyketide synthase. role: scaffold biosynthesis (shown by knock-out); domain order PKS_KS(Hybrid-KS) - PKS_AT - cMT - PKS_KR - PCP
- blmVII (AAG02358.1): peptide synthetase NRPS6. role: scaffold biosynthesis; domain order Condensation_LCL - AMP-binding - PP-binding
- blmVI (AAG02359.1): peptide synthetase NRPS5-4-3. role: scaffold biosynthesis; domain order CAL_domain - PKS_PP - Condensation_LCL - AMP-binding - PCP - Condensation_DCL - AMP-binding
- blmV (AAG02360.1): peptide synthetase NRPS3CT. role: scaffold biosynthesis; domain order PCP - Condensation_DCL
- blmG (AAG02361.1): sugar epimerase BlmG. role: tailoring
- blmF (AAG02362.1): hydroxylase BlmF. role: tailoring
- blmorf18 (AAG02363.1): asparagine synthetase. role: precursor biosynthesis; domains GATase_7, Asn_synthase
- blmIV (AAG02364.1): peptide synthetase NRPS2-1. role: scaffold biosynthesis (shown by knock-out); domain order Condensation_LCL - AMP-binding - PCP - Heterocyclization - AMP-binding - PCP - Heterocyclization
- blmIII (AAG02365.1): peptide synthetase NRPS0. role: scaffold biosynthesis (shown by activity assay); domain order AMP-binding - PP-binding
- blmorf15 (AAG02366.1): SyrP-like protein. role: regulation; domain order TauD
- blmII (AAG02367.1): peptide synthetase NRPS. predicted role: biosynthetic, additional; domain order Condensation_DCL
- blmorf13 (AAG02368.1): MbtH-like protein. predicted role: biosynthetic, additional
- blmE (AAG02369.1): sugar transferase BlmE. role: tailoring; domains Glyco_transf_9
- blmD (AAG02370.1): carbamyltransferase BlmD. role: tailoring (shown by knock-out); domains Carbam_trans_N
- blmI (AAD42077.1): peptide synthetase NRPS type II-PCP. role: scaffold biosynthesis (shown by activity assay); domain order PCP
- blmC (AAG02371.1): sugar synthase BlmC. role: activation / processing; domains CTP_transf_like
- blmorf8 (AAG02372.1): coproporphyrinogen III oxidase-like protein. predicted role: biosynthetic, additional; domains PF04055

References: PMID 10421758, PMID 11048953, PMID 10930733, PMID 11451672, PMID 12911315, PMID 12911314, PMID 18697737, PMID 21210656, PMID 22831455